A biochemical reaction

## Equation
(S)-Mandelate + FMN <=> alpha-Oxo-benzeneacetic acid + Reduced FMN

## Compounds
FMN (C00061, C17H21N4O9P)
Reduced FMN (C01847, C17H23N4O9P)
(S)-Mandelate (C01984, C8H8O3)
alpha-Oxo-benzeneacetic acid (C02137, C8H6O3)

## Substrate-product pairs
FMN / Reduced FMN (RC00126)
(S)-Mandelate / alpha-Oxo-benzeneacetic acid (RC00240)

## Pathways
Aminobenzoate degradation (map00627)
Microbial metabolism in diverse environments (map01120)

Name of this reaction: (S)-2-hydroxy-2-phenylacetate:acceptor 2-oxidoreductase
KEGG reaction R07664

## Enzymes
(S)-mandelate dehydrogenase (EC 1.1.99.31)

## Orthologs
(S)-mandelate dehydrogenase (mdlB, K15054)

## Comment
MdlB
